Possible Homo sapiens genes, matched automatically to the figure's text: GDF10, HSPA5, EIF2AK3, EIF2A, EIF2S1, PPP1R15A, ATF4, DDIT3

Caption: PERK signaling pathway. Like Ire1, PERK exists as a BiP-bound monomer under normal physiologic conditions. On activation, PERK oligomerizes, and its kinase domain is activated. The target of this kinase is a component of the translation-initiation complex, EIF2α, which results in a transient inhibition of most cap-dependent translation. Downstream of the translational arrest is the activation of NF-κB due to loss of IκB, a G1 cell-cycle arrest, and paradoxically, the translation of ATF4, a transcription factor that upregulates a number of genes involved in ROS metabolism, as well as GADD34, which dephosphorylates eIF2α, allowing translation to resume. (For interpretation of the references to color in this figure legend, the reader is referred to the web version of this article at www.liebertonline.com/ars).
Paper: Oxidative Folding: Cellular Strategies for Dealing with the Resultant Equimolar Production of Reactive Oxygen Species. Yuichiro Shimizu, et al. Antioxid Redox Signal. 2009 Sep;11(9):2317-2331. PMC2819804, F5
Pathway figure: PERK signaling pathway
